SLC22A2: pathway-derived functional interactions
Reactome functional interaction network. Organism: Homo sapiens.

- SLC22A2 is inhibited by (-) [inhibition] RSC1A1.